Regulon: PrpR regulon
Organism: Chromohalobacter salexigens DSM 3043
Source: RegPrecise 3
Regulator type: Transcription factor
Regulation mode: repressor
Size: 5 genes in 2 operons
Method: comparative genomics reconstruction; positions are relative to the first gene's start codon
Biological process: Methylcitrate utilization
Effector: 2-methylcitrate
Regulator family: GntR/Others
Regulator locus tag: Csal_2422
Regulog: PrpR - Oceanospirillales/Alteromonadales

Regulated operons:
- prpR-prpB-prpC-prpD. Sites: ATTGTCGACAAT at -132 (score 5.8); ATTGTCGACAAT at -15 (score 5.8). Genes: prpR (Csal_2422): Propionate catabolism transcriptional regulator, GntR family; prpB (Csal_2421): Methylisocitrate lyase (EC 4.1.3.30); prpC (Csal_2420): 2-methylcitrate synthase (EC 2.3.3.5); prpD (Csal_2419): 2-methylcitrate dehydratase (EC 4.2.1.79).
- acnB. Site: ATTGTCGACAGT at -143 (score 5.3). Genes: acnB (Csal_2058): Aconitate hydratase 2 (EC 4.2.1.3) @ 2-methylisocitrate dehydratase (EC 4.2.1.99).
